# rok regulon

Organism: Bacillus subtilis subsp. subtilis str. 168
Source: Abasy Atlas

Repressed targets (34):
- rok (BSU14240), repressor rok: weak evidence
- albG (BSU37430), antilisterial bacteriocin subtilosin biosynthesis protein AlbG: weak evidence
- sboX (BSU37360), bacteriocin-like protein SboX: weak evidence
- albA (BSU37370), antilisterial bacteriocin subtilosin biosynthesis protein AlbA: weak evidence
- bdbA (BSU21460), disulfide bond formation protein A: weak evidence
- bdbB (BSU21440), disulfide bond formation protein B: weak evidence
- albB (BSU37380), antilisterial bacteriocin subtilosin biosynthesis protein AlbB: weak evidence
- albE (BSU37410), antilisterial bacteriocin subtilosin biosynthesis protein AlbE: weak evidence
- albD (BSU37400), antilisterial bacteriocin subtilosin biosynthesis protein AlbD: weak evidence
- sunT (BSU21470), sublancin-168-processing and transport ATP-binding protein SunT: weak evidence
- albF (BSU37420), zinc protease AlbF: weak evidence
- yybJ (BSU40620), ABC transporter ATP-binding protein: weak evidence
- yybL (BSU40600), hypothetical protein: weak evidence
- sunA (BSU21480), bacteriocin sublancin-168: weak evidence
- yybM (BSU40590), hypothetical protein: weak evidence
- yxaL (BSU39940), hypothetical protein: weak evidence
- yxaJ (BSU39950), hypothetical protein: weak evidence
- sdpA (BSU33750), sporulation-delaying protein SdpA: weak evidence
- sdpC (BSU33770), precursor of killing factor SdpC: weak evidence
- sdpB (BSU33760), sporulation-delaying protein SdpB: weak evidence
- sboA (BSU37350), subtilosin-A: weak evidence
- htpX (BSU13490), membrane protease: weak evidence
- spo0E (BSU13640), aspartyl-phosphate phosphatase Spo0E: weak evidence
- yjcN (BSU11920), hypothetical protein: weak evidence
- comK (BSU10420), competence transcription factor: weak evidence
- yybK (BSU40610), hypothetical protein: weak evidence
- yydF (BSU40180), hypothetical protein: weak evidence
- yydG (BSU40170), peptide biosynthesis protein YydG: weak evidence
- yybN (BSU40580), hypothetical protein: weak evidence
- sunS (BSU21450), sublancin glycosyltransferase; phage SPbeta: weak evidence
- yydJ (BSU40140), peptide export permease protein YydJ: weak evidence
- yydH (BSU40160), peptide zinc metalloprotease protein YydH: weak evidence
- yydI (BSU40150), peptide export ATP-binding protein YydI: weak evidence
- albC (BSU37390), ABC transporter ATP-binding protein: weak evidence

Regulator gene: BSU14240, repressor of comK
